Organism: Escherichia coli K-12
EC: 4.2.1.80
Copies in the complex: 5

## Reactions catalysed
2-oxopent-4-enoate => Water + 4-hydroxy-2-oxopentanoate
2-Hydroxy-cis-hex-2,4-dienoate + Water <=> 4-Hydroxy-2-oxohexanoic acid

## Function
Involved in catalytic activity. Catalyzes the conversion of 2-hydroxypentadienoic acid (enolic form of 2-oxopent-4-enoate) to 4-hydroxy-2-ketopentanoic acid.

Enzyme or complex:  2-hydroxypentadienoate hydratase (2-keto-4-pentenoate hydratase, mhpD, UniProt P77608)